Caption: Paraherquamide biosynthetic pathway. The pathway includes nonribosomal peptide synthetase (NRPS) PhqB, prenyltransferase PhqI, intramolecular Diels-Alderase PhqE, and flavin-dependent monooxygenase PhqK. A putative prenyltransferase and oxidative enzyme are proposed to be involved in the formation of the pyran and dioxepin rings. PhqB and PhqE require nicotinamide adenine dinucleotide phosphate (NADPH) cofactor for catalysis, while PhqK requires flavin adenine dinucleotide (FAD) and the reduced nicotinamide adenine dinucleotide (NADH) cofactor. PhqI prenylates the indole C2 position with a prenyl group provided by dimethylallyl pyrophosphate (DMAPP).
Paper: Evolution of natural product biosynthesis in the bicyclo[2.2.2]diazaoctane containing fungal indole alkaloids. Amy E. Fraley, et al. FEBS J. ;287(7):1381-1402. PMC7317620, F2
Pathway figure: Paraherquamide biosynthetic pathway
